Complex: Cav1.1 voltage-gated calcium channel complex, CACNA2D4-CACNB4-CACNG1 variant
Organism: Homo sapiens
Complex Portal accession: CPX-8773
Also called: Cav1.1 L‐type channel complex; Skeletal muscle dihydropyridin receptor complex; Skeletal muscle VGCC complex
Assembly: Heteropentamer

Voltage‐gated calcium channel which reacts to membrane depolarization by opening to allow Ca2+ to move down an electrochemical gradient. The L-type, high voltage-activated Cav1.1 channel is responsible for the excitation-contraction coupling that causes contraction of skeletal muscles in response to changes in membrane potential, relaying an excitatory depolarization in the T-tubular membrane to the calcium release channel in the sarcoplasmic membrane. The action potential-induced conformational changes of the complex activates the type 1 ryanodine receptor ( [RyR1: CPX-3135, RyR3: CPX-3162]), which releases Ca2+ from the sarcoplasmic reticulum, triggering muscle contraction.

Properties: The transmembrane regions of the alpha1 subunits all share the canonical voltage-gated ion channel fold, consisting of four homologous repeats, each containing six transmembrane helices (S1-S6), are interwoven in a domain-swapped manner. The four sets of S5 and S6 segments enclose the central pore domain, which is responsible for the selective Ca2+ permeation. The S1-S4 segments in each repeat constitute the voltage sensing domains that undergo conformational shifts in response to membrane potential changes, transmitting the electric signals to pore gating. Beta subunits bind via their guanylate kinase domain to the alpha1 subunit, increasing folding of the channels and protecting the channels from endoplasmic reticulum (ER)‐associated proteasomal degradation. The alpha2delta subunit produces an additional increase in current density

Gene Ontology: L-type voltage-gated calcium channel complex (GO:1990454); positive regulation of muscle contraction (GO:0045933); calcium ion transmembrane transport (GO:0070588); voltage-gated calcium channel activity (GO:0005245); calcium ion binding (GO:0005509); T-tubule (GO:0030315)

Components:
1. CACNB4 (Voltage-dependent L-type calcium channel subunit beta-4, UniProt O00305), 1 copy
2. CACNG1 (Voltage-dependent calcium channel gamma-1 subunit, UniProt Q06432), 1 copy
3. CACNA1S (Voltage-dependent L-type calcium channel subunit alpha-1S, UniProt Q13698), 1 copy
4. CACNA2D4 processed chain (Voltage-dependent calcium channel subunit alpha-2/delta-4, UniProt Q7Z3S7-PRO_0000304656), 1 copy
5. CACNA2D4 processed chain (Voltage-dependent calcium channel subunit alpha-2/delta-4, UniProt Q7Z3S7-PRO_0000304657), 1 copy

Disease: Malignant hyperthermia (MH) is a pharmacogenetic disorder of skeletal muscle that presents as a hypermetabolic response to potent volatile anesthetic gases such as halothane, sevoflurane, desflurane and the depolarizing muscle relaxant succinylcholine, and rarely in humans, to stresses such as vigorous exercise and heat. The classic signs of MH include marked hyperthermia, tachycardia, tachypnea, increased carbon dioxide production, increased oxygen consumption, acidosis, muscle rigidity and rhabdomyolysis, all of which are related to a hypermetabolic response. In humans, the syndrome is inherited in autosomal dominant pattern [Orphanet:423].; Hypokalemic periodic paralysis (hypoPP) is characterised by episodes of muscle paralysis lasting from a few to 24-48 hours and associated with a fall in blood potassium levels. Prevalence is estimated at around 1 in 100,000. The paralysis most often affects the four limbs, thus resulting in tetraplegia. Principle triggering factors include meals rich in carbohydrates and rest after exercise. Around 70% of cases are associated with mutations in the muscle calcium channel gene CACNA1S [MONDO:0008223].
Rhea reactions: RHEA:29671
Evidence: biological system reconstruction evidence based on orthology evidence used in manual assertion (ECO:0005544)
References: PMID 27273705, PMID 26680202, PMID 15111104, PMID 16382099